Organism: Bacillus subtilis subsp. subtilis str. 168
Source: Abasy Atlas
Method: natural decomposition of the regulatory network into locally independent modules

Genes:
- deoC: deoxyribose-phosphate aldolase
- deoR: deoxyribonucleoside regulator
- nupC: pyrimidine nucleoside transport protein
- pdp: pyrimidine-nucleoside phosphorylase

Regulatory module: Module M62: deoxyribonucleotide catabolic process
Enriched processes: deoxyribonucleotide catabolic process (GO:0009264, q = 2.1e-02)
